TRIM22-NT5C2 regulation of RIGI via ubiquitination (Human)
Organism: Homo sapiens
Type: Gene Ontology causal activity model

Steps, upstream to downstream:
1. ubiquitin protein ligase activity, enabled by TRIM22 [PMID 36159777]
   input: RIGI [PMID 36159777]
   occurs in: cytoplasm [PMID 17156811]
   part of: protein K63-linked ubiquitination (part of positive regulation of defense response to virus by host) [PMID 36159777]
   directly positively regulates (+) step 3 (RIGI pattern recognition receptor activity) [PMID 36159777]
2. ubiquitin protein ligase activity, enabled by NT5C2 [PMID 36159777]
   input: RIGI [PMID 36159777]
   occurs in: cytoplasm [PMID 9371705]
   part of: protein K48-linked ubiquitination (part of negative regulation of defense response to virus by host) [PMID 36159777]
   directly negatively regulates (-) step 3 (RIGI pattern recognition receptor activity) [PMID 36159777]
3. pattern recognition receptor activity, enabled by RIGI [PMID 25119032]
   input: MAVS [PMID 16177806]
   occurs in: cytoplasm [PMID 27807226]
   part of: antiviral innate immune response [PMID 28469175]
   directly positively regulates (+) step 4 (MAVS signaling adaptor activity) [PMID 25119032]
4. signaling adaptor activity, enabled by MAVS [PMID 20451243]
   occurs in: mitochondrial membrane [PMID 20451243]
   part of: antiviral innate immune response [PMID 27992402]

Gene products: MAVS, NT5C2, RIGI, TRIM22